3-(2-(acetyloxy)ethyl)-2,3-dihydro-2,4,6,8-tetrahydroxyanthra(2,3-b)furan-5,10-dione (cpd22590) in ModelSEED biochemistry

formula C20H15O9, charge -1, mass 400.0; SMILES CC(=O)OCCC1=c2c(cc3c(O)c4c(c(O)c3c2O)C(=O)[CH-]C(=O)C=4)OC1O; InChIKey WMOSCBCSZWEKRS-UHFFFAOYSA-N

Synonyms: 2-[(2S,3S)-2,4,6,8-tetrahydroxy-5,10-dioxo-5,10-dihydroanthra[2,3-b]furan-3-yl]ethyl acetate; anthra(2,3-b)furan-5,10-dione, 3-(2-(acetyloxy)ethyl)-2,3-dihydro-2,4,6,8-tetrahydroxy-; versiconal hemiacetal acetate

MetaCyc CPD-10170

Formed in:
- NADPH + O2 + H+ + hydroxyversicolorone => H2O + NADP + 3-(2-(acetyloxy)ethyl)-2,3-dihydro-2,4,6,8-tetrahydroxyanthra(2,3-b)furan-5,10-dione (rxn25614)
Consumed in:
- H2O + 3-(2-(acetyloxy)ethyl)-2,3-dihydro-2,4,6,8-tetrahydroxyanthra(2,3-b)furan-5,10-dione <=> Acetate + versiconal (rxn25615)
- NADPH + H+ + 3-(2-(acetyloxy)ethyl)-2,3-dihydro-2,4,6,8-tetrahydroxyanthra(2,3-b)furan-5,10-dione <=> NADP + 9,10-Anthracenedione, 2-(3-(acetyloxy)-1-(hydroxymethyl)propyl)-1,3,6,8-tetrahydroxy-, (-)- (rxn25617, EC 1.1.1.353)